Reaction: UDP + 2-hydroxy-atorvastatin-acyl-glucuronide = UDP-alpha-D-glucuronate + ortho-hydroxyatorvastatin
Mass and charge balanced.
Compounds:
- UDP (MNXM1102128; chebi:58223), C9H11N2O12P2, charge -3, SMILES O=C1C=CN([C@@H]2O[C@H](COP(=O)([O-])OP(=O)([O-])[O-])[C@@H](O)[C@H]2O)C(=O)N1
- 2-hydroxy-atorvastatin-acyl-glucuronide (MNXM744412; biggM:2hatvacidgluc), C39H43FN2O12, charge 0, SMILES CC(C)C1=C(C(=O)NC2=C(O)C=CC=C2)C(C2=CC=CC=C2)=C(C2=CC=C(F)C=C2)N1CCC(O)CC(O)CC(=O)OC1OC(C(=O)O)C(O)C(O)C1O
- UDP-alpha-D-glucuronate (MNXM1104890; chebi:58052), C15H19N2O18P2, charge -3, SMILES O=C1C=CN([C@@H]2O[C@H](COP(=O)([O-])OP(=O)([O-])O[C@H]3O[C@H](C(=O)[O-])[C@@H](O)[C@H](O)[C@H]3O)[C@@H](O)[C@H]2O)C(=O)N1
- ortho-hydroxyatorvastatin (MNXM159054; chebi:169599), C33H35FN2O6, charge 0, SMILES CC(C)C1=C(C(=O)NC2=C(O)C=CC=C2)C(C2=CC=CC=C2)=C(C2=CC=C(F)C=C2)N1CCC(O)CC(O)CC(=O)O

The same reaction in each source database:
- BiGG: UDP C9H11N2O12P2 + 2-hydroxy-atorvastatin-acyl-glucuronide = UDP-D-glucuronate + 2-hydroxy-atorvastatin-acid / ortho-hydroxy-atorvastatin acid
- VMH: UDP-D-glucuronate + 2-hydroxy-atorvastatin-acid / ortho-hydroxy-atorvastatin acid => UDP + 2-hydroxy-atorvastatin-acyl-glucuronide

Names: Glucuronidation of 2-hydroxy-atorvastatin-acid in hepatocytes

Source identifiers: BiGG 2HATVACIDGLUChr, VMH 2HATVACIDGLUChr
MetaNetX MNXR153864
